MNXR175905: RXN-11080.c

Reaction: trans,octa-cis-decaprenylphospho-beta-D-erythro-pentofuranosid-2-ulose + NAD(P)H = trans,octa-cis-decaprenylphospho-beta-D-ribofuranose + NAD(P)
Not balanced or not checked.
Compounds:
- trans,octa-cis-decaprenylphospho-beta-D-erythro-pentofuranosid-2-ulose (MNXM1364643; chebi:65067), C55H88O8P, charge -1, SMILES CC(C)=CCC/C(C)=C/CC/C(C)=C\CC/C(C)=C\CC/C(C)=C\CC/C(C)=C\CC/C(C)=C\CC/C(C)=C\CC/C(C)=C\CC/C(C)=C\COP(=O)([O-])O[C@@H]1O[C@H](CO)[C@@H](O)C1=O
- NAD(P)H (MNXM162231; metacycM:NADH-P-OR-NOP), C21H26N7O14P2*, charge -2, SMILES [*]O[C@@H]1[C@H](O)[C@@H](COP(=O)([O-])OP(=O)([O-])OC[C@H]2O[C@@H](N3C=CCC(C(N)=O)=C3)[C@H](O)[C@@H]2O)O[C@H]1N1C=NC2=C1N=CN=C2N
- trans,octa-cis-decaprenylphospho-beta-D-ribofuranose (MNXM1364647; chebi:66881), C55H90O8P, charge -1, SMILES CC(C)=CCC/C(C)=C/CC/C(C)=C\CC/C(C)=C\CC/C(C)=C\CC/C(C)=C\CC/C(C)=C\CC/C(C)=C\CC/C(C)=C\CC/C(C)=C\COP(=O)([O-])O[C@@H]1O[C@H](CO)[C@@H](O)[C@H]1O
- NAD(P) (MNXM137; metacycM:NAD-P-OR-NOP), C21H25N7O14P2*, charge -1, SMILES [*]O[C@@H]1[C@H](O)[C@@H](COP(=O)([O-])OP(=O)([O-])OC[C@H]2O[C@@H]([N+]3=CC=CC(C(N)=O)=C3)[C@H](O)[C@@H]2O)O[C@H]1N1C=NC2=C(N)N=CN=C21

The same reaction in each source database:
- ModelSEED rxn21381 (RXN-11080.c): DPR + NAD-P-OR-NOP = H+ + DPX + NADH-P-OR-NOP
